EC 2.1.1.298: ribosomal protein L3 N5-glutamine methyltransferase (BRENDA)
Reaction: S-adenosyl-L-methionine + [ribosomal protein L3]-L-glutamine = S-adenosyl-L-homocysteine + [ribosomal protein L3]-N5-methyl-L-glutamine
Class: Transferases > Transferring one-carbon groups > Methyltransferases
Synonyms: PrmB, PrmB-type N5-glutamine methyltransferase, YfcB

Protein in Azospirillum brasilense: prmB (A0A0P0ETL9) (prmB (A0A0P0ETL9): gene prmB; ATCC 29729 A0A0P0ETL9 gene prmB) [Singh 2014]
Cofactors in Azospirillum brasilense: S-adenosyl-L-methionine [Singh 2014]
Function in Azospirillum brasilense: evolution the S-adenosyl-L-methionine-dependent methyltransferase from Azospirillum brasilense is more closely related to a PrmB-type N5-glutamine methyltransferase than to the arsenate detoxifying methyltransferase ArsM. It belongs to the S-adenosylmethionine (SAM)-dependent methyltransferases, a large family of enzymes that transfer methyl groups from SAMto nitrogen, oxygen, or carbon atoms in a wide variety of substrates such as nucleic acids, proteins, and other small molecules Azospirillum brasilense [Singh 2014]; malfunction insertional inactivation of prmB gene in Azospirillum brasilense results in an increased sensitivity to chloramphenicol and resistance to tiamulin and clindamycin, which are known to bind at the peptidyl transferase center (PTC) in the ribosome. These observations suggest that the inability of prmB:km mutant to methylate L3 protein might alter hydrophobicity in the antibiotic-binding pocket of the PTC, which might affect the binding of chloramphenicol, clindamycin, and tiamulin differentially Azospirillum brasilense [Singh 2014]; physiological function role of PrmB-type N5-glutamine methyltransferases in conferring resistance to tiamulin and clindamycin in any bacterium. the enzyme is not involved in arsenate detoxification [Singh 2014]
Subunits in Azospirillum brasilense: x * 39000, about, recombinant enzyme, SDS_PAGE [Singh 2014]
Molecular weight in Azospirillum brasilense: 39000 x * 39000, about, recombinant enzyme, SDS_PAGE [Singh 2014]
Cloning in Azospirillum brasilense: gene prmB, DNA and amino acid sequence determination and analysis, sequence comparisons and phylogenetic tree, recombinant expression in Escherichia coli strain BL21(DE3) and in the arsenite-hypersensitive Escherichia coli strain AW3110(DE3), subcloning in Escherichia coli strain DH5alpha [Singh 2014]
Names used in Azospirillum brasilense: PrmB-type N5-glutamine methyltransferase [Singh 2014]

Protein in Escherichia coli: prmB (P39199) [Heurgue-Hamard 2002]
Natural substrates and products in Escherichia coli: S-adenosyl-L-methionine + [ribosomal protein L3]-L-glutamine -> S-adenosyl-L-homocysteine + [ribosomal protein L3]-N5-methyl-L-glutamine (the enzyme modifies the glutamine residue in the glycylglycylglutamine (GGQ) motif of ribosomal protein L3 (Gln150 in the protein from the bacterium Escherichia coli). The enzyme does not act on peptide chain release factor 1 or 2) [Heurgue-Hamard 2002]
Substrates and products in Escherichia coli: S-adenosyl-L-methionine + [ribosomal protein L3]-L-glutamine -> S-adenosyl-L-homocysteine + [ribosomal protein L3]-N5-methyl-L-glutamine [Heurgue-Hamard 2002]
Names used in Escherichia coli: PrmB [Heurgue-Hamard 2002]; YfcB [Heurgue-Hamard 2002]

References:
[Heurgue-Hamard 2002] Heurgue-Hamard, V.; Champ, S.; Engstrom, A.; Ehrenberg, M.; Buckingham, R.H. The hemK gene in Escherichia coli encodes the N5-glutamine methyltransferase that modifies peptide release factors (2002), EMBO J., 21, 769-778.
[Singh 2014] Singh, S.; Singh, C.; Tripathi, A.K. A SAM-dependent methyltransferase cotranscribed with arsenate reductase alters resistance to peptidyl transferase center-binding antibiotics in Azospirillum brasilense Sp7 (2014), Appl. Microbiol. Biotechnol., 98, 4625-4636.